Schematic illustration of the major HTLV‐1 proteins and corresponding targets, by which HTLV‐1 modulates the TGF‐B signaling pathway
Viruses as key modulators of the TGF‐β pathway; a double‐edged sword involved in cancer. Habibollah Mirzaei, et al. Rev Med Virol. 2018 Mar;28(2):e1967. PMC7169117, F7

A schematic illustration of the major HTLV‐1 proteins and corresponding targets, by which HTLV‐1 modulates the TGF‐β signaling pathway

Text mining of the figure suggests these Homo sapiens genes: FOXP3, SMAD3, HBZ
